Scheme of the detailed mechanism by which TRPV1 promoted pathological neovascularization
Endothelial TRPV1 Drives Choroidal Neovascularization in Wet Age-Related Macular Degeneration via NF-κB Signaling. Na Sun, et al. Invest Ophthalmol Vis Sci. 2026 Apr;67(4). PMC13150932, F8

Scheme of the detailed mechanism by which TRPV1 promoted pathological neovascularization. The deficiency of endothelial TRPV1 inhibited pathological neovascularization in the CNV model. Mechanistically, elevated LA levels in the aqueous humor of patients with wAMD activated TRPV1, which promoted angiogenesis by triggering the NF-κB pathway in HUVECs. Meanwhile, the secretion of pro-inflammatory cytokines in TRPV1-activated HUVECs induced microglia to secrete both pro-inflammatory and angiogenic factors, which in turn facilitated angiogenesis. Therefore, targeting the TRPV1/NF-κB pathway may offer a novel therapeutic approach for treating pathological neovascular diseases

Possible Mus musculus genes, matched automatically to the figure's text: Il1, Trpv1, amd
